A compound

Properties:
* Formula: C16H11ClN2O3
* Exact mass: 314.0458
* Mol weight: 314.72

Classification:
* Drug groups > Neuropsychiatric agent > DG01914  Anxiolytics, benzodiazepine derivatives > DG01218  this compound
* Narcotics and psychotropics in Japan [br08308.html] > Psychotropics by Cabinet order Article 3 (78 substances)

Name of this compound: Clorazepate
KEGG compound C06921
Also called: Clorazepic acid

Comment:
* Drug group: DG01218

Cross-references:
* CAS: 23887-31-2
* PubChem: 9138
* ChEBI: 3761
* NIKKAJI: J20.289D
